Competition of Beta-catenin and PG for TCF/LEF binding and relative activity
Deciphering the Role of Wnt and Rho Signaling Pathway in iPSC-Derived ARVC Cardiomyocytes by In Silico Mathematical Modeling. Elvira Immacolata Parrotta, et al. Int J Mol Sci. 2021 Feb;22(4):2004. PMC7923182, F10

Competition of β-catenin and PG for TCF/LEF binding and relative activity. (A) β-catenin and PG compete for the binding to TCF/LEF; (B) when β-catenin/TCF binds to the promoter the transcription of adipogenic genes is inhibited; and (C) PG/TCF complex binds to the promoter of adipogenic genes and mediates their transcription.
